MID1IP1 (MID1 interacting protein 1 (gastrulation specific G12 homolog (zebrafish)))
Signalling relations curated in SPIKE. Organism: Homo sapiens.

- Interacts with: SUFU (IP) [PMID 16189514]